RPL13 (Homo sapiens): relations recorded in PhosphoSitePlus

RPL13 has its phosphorylation controlled by AKT1 [PMID 18669648, 18691976, 19369195, 20068231, 20097925, 20736484 and 12 more]; CDKL5 [PMID 20860994, 23186163, 23312004, 24719451, 34605059]; CHEK1 [PMID 21851590].